Causal activity model. Organism: Mus musculus.

1. activity of Comt [mutant phenotype: PMID 19139376]
   is causally upstream of or within response to xenobiotic stimulus [mutant phenotype: PMID 19139376]
2. activity of Comt [mutant phenotype: PMID 19139376]
   is causally upstream of or within gene expression [mutant phenotype: PMID 19139376]
3. activity of Comt [mutant phenotype: PMID 19139376]
   is causally upstream of or within renin secretion into blood stream [mutant phenotype: PMID 19139376]
4. activity of Comt [mutant phenotype: PMID 19139376]
   is causally upstream of or within response to salt [mutant phenotype: PMID 19139376]

Gene products: Comt

Model: Comt mouse PMID:19139376